Kinetic measurements of one enzymatic reaction
Aspergillus niger: L-xylulose reductase (EC 1.1.1.10), lxrA (G3YG17). Source: The 'true' L-xylulose reductase of filamentous fungi identified in Aspergillus niger (PMID 20654618).
  - reverse direction; rate law Michaelis-Menten; recombinant; pH 7, 30 °C; concentration(L-Xylulose) 0 to 0.12 M, Km(L-Xylulose) 0.025 M, Vmax 0.01083 mol s^-1 g^-1, concentration(NADPH) 0.0002 M
Caenorhabditis elegans: L-xylulose reductase (EC 1.1.1.10), dhs-21 (Q21929). Source: DHS-21, a dicarbonyl/L-xylulose reductase (DCXR) ortholog, regulates longevity and reproduction in Caenorhabditis elegans (PMID 21477590).
  - reverse direction; recombinant; pH 7; kcat 4.98 s^-1, concentration(NADPH) 0.0001 M, concentration(L-Xylulose) 2e-05 to 0.008 M, Km(L-Xylulose) 0.00066 M, kcat/Km(L-Xylulose) 7550 M^-1 s^-1
Cavia porcellus: L-xylulose reductase (EC 1.1.1.10), DCXR (Q920N9). Source: Molecular characterization of mammalian dicarbonyl/L-xylulose reductase and its localization in kidney (PMID 11882650).
  - reverse direction; tissue liver; recombinant; pH 7, 25 °C; kcat/Km(L-Xylulose) 7.4e+05 M^-1 s^-1, Km(L-Xylulose) 5e-05 M, kcat 37 s^-1
  - reverse direction; tissue liver; recombinant; pH 7, 25 °C; Km(L-Xylulose) 0.00027 M
Homo sapiens: L-xylulose reductase (EC 1.1.1.10), DCXR (Q7Z4W1). Source: Molecular characterization of mammalian dicarbonyl/L-xylulose reductase and its localization in kidney (PMID 11882650).
  - reverse direction; tissue kidney; recombinant; pH 7, 25 °C; Km(L-Xylulose) 0.00021 M, kcat 0.65 s^-1, kcat/Km(L-Xylulose) 3100 M^-1 s^-1
Mesocricetus auratus: L-xylulose reductase (EC 1.1.1.10), DCXR (Q91XV4). Source: Molecular characterization of mammalian dicarbonyl/L-xylulose reductase and its localization in kidney (PMID 11882650).
  - reverse direction; tissue liver; recombinant; pH 7, 25 °C; kcat/Km(L-Xylulose) 1.38e+05 M^-1 s^-1, Km(L-Xylulose) 0.00026 M, kcat 36 s^-1
  - reverse direction; tissue liver; recombinant; pH 7, 25 °C; Km(L-Xylulose) 0.00022 M
Mus musculus: L-xylulose reductase (EC 1.1.1.10), Dcxr (Q91X52). Source: Molecular characterization of mammalian dicarbonyl/L-xylulose reductase and its localization in kidney (PMID 11882650).
  - reverse direction; tissue kidney; recombinant; pH 7, 25 °C; kcat 37 s^-1, Km(L-Xylulose) 0.00024 M, kcat/Km(L-Xylulose) 1.54e+05 M^-1 s^-1
Rattus norvegicus: L-xylulose reductase (EC 1.1.1.10), Dcxr (Q920P0). Source: Molecular characterization of mammalian dicarbonyl/L-xylulose reductase and its localization in kidney (PMID 11882650).
  - reverse direction; tissue kidney; recombinant; pH 7, 25 °C; Km(L-Xylulose) 0.00023 M, kcat/Km(L-Xylulose) 1.7e+05 M^-1 s^-1, kcat 39 s^-1
Rattus norvegicus: L-xylulose reductase (EC 1.1.1.10), Dcxr (Q920P0). Source: Identification of amino acid residues involved in substrate recognition of L-xylulose reductase by site-directed mutagenesis (PMID 12604240).
  - forward direction; recombinant; pH 7, 25 °C; kcat 9.5 s^-1, Km(Xylitol) 0.011 M
  - forward direction; Km(Xylitol) 0.143 M, kcat 0.019 s^-1
  - forward direction; kcat 0.019 s^-1, Km(NADP+) 2.01e-06 M
  - forward direction; Km(Xylitol) 0.1089 M, kcat 0.0095 s^-1
  - forward direction; kcat 0.0095 s^-1, Km(NADP+) 3.9e-06 M
  - forward direction; kcat 0.0665 s^-1, Km(Xylitol) 0.935 M
  - forward direction; Km(NADP+) 0.000351 M, kcat 0.0665 s^-1
  - reverse direction; recombinant; pH 7, 25 °C; Km(L-Xylulose) 0.00014 M, Vmax 0.001267 katal g^-1
  - reverse direction; Km(L-Xylulose) 0.00033 M, Vmax 0.0006333 katal g^-1
  - reverse direction; Km(L-Xylulose) 0.00014 M, Vmax 0.0006167 katal g^-1
  - reverse direction; Vmax 0.00065 katal g^-1, Km(L-Xylulose) 9.2e-05 M
  - reverse direction; Km(L-Xylulose) 0.0036 M, Vmax 0.005683 katal g^-1
  - reverse direction; concentration(L-Xylulose) 0.01 M, Vmax 2e-07 katal g^-1
  - reverse direction; Vmax 0.001633 katal g^-1, Km(L-Xylulose) 0.00031 M
  - reverse direction; Vmax 4.5e-05 katal g^-1, concentration(L-Xylulose) 0.01 M
  - reverse direction; Vmax 0.002667 katal g^-1, Km(L-Xylulose) 0.0072 M
  - reverse direction; Vmax 5.833e-05 katal g^-1, concentration(L-Xylulose) 0.01 M
  - reverse direction; concentration(L-Xylulose) 0.01 M, Vmax 4.5e-07 katal g^-1
  - forward direction; recombinant; pH 7, 25 °C; Km(Xylitol) 0.012 M, Vmax 0.0004167 katal g^-1
  - forward direction; Km(Xylitol) 0.035 M, Vmax 0.0002 katal g^-1
  - forward direction; Km(Xylitol) 0.0049 M, Vmax 0.0001633 katal g^-1
  - forward direction; Km(Xylitol) 0.0092 M, Vmax 0.0003167 katal g^-1
  - forward direction; Vmax 0.0002333 katal g^-1, Km(Xylitol) 0.07 M
  - forward direction; Vmax 2.167e-07 katal g^-1, concentration(Xylitol) 0.05 M
  - forward direction; Km(Xylitol) 0.0068 M, Vmax 0.0003167 katal g^-1
  - forward direction; concentration(Xylitol) 0.05 M, Vmax 3.833e-07 katal g^-1
  - forward direction; Km(Xylitol) 0.43 M, Vmax 0.001217 katal g^-1
  - forward direction; Vmax 1.1e-06 katal g^-1, concentration(Xylitol) 0.05 M
Rattus norvegicus: L-xylulose reductase (EC 1.1.1.10), Dcxr (Q920P0). Source: DHS-21, a dicarbonyl/L-xylulose reductase (DCXR) ortholog, regulates longevity and reproduction in Caenorhabditis elegans (PMID 21477590).
  - reverse direction; pH 7; concentration(NADPH) 0.0001 M, kcat/Km(L-Xylulose) 9.236e+04 M^-1 s^-1, concentration(L-Xylulose) 2e-05 to 0.008 M, kcat 9.83 s^-1, Km(L-Xylulose) 0.00011 M
Trichoderma reesei: With NAD(+) or NADP(+) as acceptor (EC 1.1.1), lxr4 (G0RNA2). Source: L-xylo-3-hexulose reductase is the missing link in the oxidoreductive pathway for D-galactose catabolism in filamentous fungi (PMID 22654107).
  - reverse direction; rate law Michaelis-Menten; recombinant; pH 7.5, 22 °C; concentration(L-Xylulose) 0 to 0.125 M, Vmax 7e-05 ± 1.667e-05 katal g^-1, Km(L-Xylulose) 0.022 ± 0.003 M, concentration(NADPH) 0.0005 M
Trichoderma reesei: L-xylulose reductase (EC 1.1.1.10), lxr3 (G0RH19). Source: A novel L-xylulose reductase essential for L-arabinose catabolism in Trichoderma reesei (PMID 23506391).
  - reverse direction; recombinant; pH 7; Vmax 0.000367 katal g^-1, Km(L-Xylulose) 0.016 M, kcat 11.4 s^-1, concentration(L-Xylulose) 0.005 to 0.285 M, concentration(NADPH) 0.0005 M
  - reverse direction; recombinant; pH 7; concentration(NADPH) 8e-06 to 0.0005 M, Vmax 0.00025 katal g^-1, concentration(L-Xylulose) 0.125 M, kcat 7.75 s^-1, Km(NADPH) 0.00013 M
  - forward direction; recombinant; pH 8; concentration(NADP+) 0.001 M, Km(Xylitol) 0.1 M, kcat 1 s^-1, concentration(Xylitol) 0.005 to 0.285 M, Vmax 3.3e-05 katal g^-1

Reaction: NADP+ + Xylitol <-> H+ + NADPH + L-Xylulose (SABIO-RK)